Relations of Homo sapiens CXADRP2 in Comparative Toxicogenomics Database, through Pathway Commons

CXADRP2 is affected by benzo[a]pyrene [PMID 27901495].